Slc15a1
Organism: Mus musculus
Protein name: Solute carrier family 15 member 1

Ligands in cell-cell communication lists:
- Glycyl-glycine: listed by MEBOCOST; metabolite transporter